1 reaction in ModelSEED biochemistry, ordered through shared intermediates.

1. L-Glutamate:NADP+ oxidoreductase (deaminating) (rxn00184): H2O + NADP + L-Glutamate <=> NADPH + NH3 + 2-Oxoglutarate + H+. EC 1.4.1.3, 1.4.1.4; dG'0 8.4 +/- 0.6 kcal/mol (openTECR)

The MetaCyc pathway above is L-glutamate biosynthesis III.
Classes: L-glutamate Biosynthesis; 4-Aminobutanoate Degradation; L-glutamine Biosynthesis; L-Ornithine Biosynthesis; L-glutamate Degradation; Nitrate Reduction; Nitrogen Compound Metabolism; Other Amino Acid Biosynthesis; Amine and Polyamine Degradation; Proteinogenic Amino Acid Biosynthesis; Inorganic Nutrient Metabolism; Amino Acid Biosynthesis; Proteinogenic Amino Acid Degradation; Amino Acid Degradation; Metabolic Clusters; Generation of Precursor Metabolite and Energy; Degradation/Utilization/Assimilation
Contained in: L-glutamate biosynthesis II; L-glutamate degradation X; nitrate reduction VI (assimilatory); GABA shunt; L-ornithine biosynthesis II; nitrate reduction V (assimilatory); L-glutamate and L-glutamine biosynthesis; partial TCA cycle (obligate autotrophs); TCA cycle